# TBC1 domain family member 2
KEGG ortholog K20360
Symbol: TBC1D22, GYP1

[Functional classification]
KEGG Orthology (KO) > Brite Hierarchies > Protein families: genetic information processing > Membrane trafficking
Membrane trafficking > Endoplasmic reticulum (ER) - Golgi transport > Forward pathways > Rab associated proteins
Membrane trafficking > Endoplasmic reticulum (ER) - Golgi transport > Retrieval pathways > Rab associated proteins

[Genes in model organisms]
Homo sapiens (human): TBC1D22A, TBC1D22B
Mus musculus (house mouse): Tbc1d22a, Tbc1d22b
Drosophila melanogaster (fruit fly): Tbc1d22
Caenorhabditis elegans (nematode): tbc-3
Saccharomyces cerevisiae (budding yeast): GYP1
Arabidopsis thaliana (thale cress): AT2G30710
Rattus norvegicus (rat): Tbc1d22b, Tbc1d22a
Danio rerio (zebrafish): tbc1d22a, tbc1d22b
Schizosaccharomyces pombe (fission yeast): gyp1
Oryza sativa japonica (Japanese rice): 4347577

[Cross-references]
COG: COG5210
GO: 0005096 0017137

[References]
Du LL and Novick P. Yeast rab GTPase-activating protein Gyp1p localizes to the Golgi apparatus and is a negative regulator of Ypt1p. Mol Biol Cell 12:1215-26 (2001) doi:10.1091/mbc.12.5.1215
Ishibashi K et al. Identification and characterization of a novel Tre-2/Bub2/Cdc16 (TBC) protein that possesses Rab3A-GAP activity. Genes Cells 14:41-52 (2009) doi:10.1111/j.1365-2443.2008.01251.x
